Subunit: CNOT3
Organism: Homo sapiens

Complexes listed under this subunit:
CNOT3 x6 [PDB; PDB:4c0g]
HT_SC_Cluster215: CNOT3, CNOT2 [Compleat]